Class: protein

Members:
1. CD1d molecule: CD1D (CD1d molecule)
2. CD2: CD2 (CD2 molecule)
3. CD3e: CD3E (CD3 epsilon subunit of T-cell receptor complex)
4. CD4: CD4 (CD4 molecule)
5. CD6: CD6 (CD6 molecule)
6. CD14 molecule: CD14 (CD14 molecule)
7. Fc gamma receptor IIIa: FCGR3A (Fc gamma receptor IIIa)
8. CD19: CD19 (CD19 molecule)
9. CD20 (membrane-spanning 4-domains, subfamily A, member 1): MS4A1 (membrane spanning 4-domains A1)
10. CD22: CD22 (CD22 molecule)
11. CD24 molecule: CD24 (CD24 molecule)
12. CD28: CD28 (CD28 molecule)
13. CD33: CD33 (CD33 molecule)
14. CD36 molecule (CD36 blood group): CD36 (CD36 molecule (CD36 blood group))
15. CD37 molecule: CD37 (CD37 molecule)
16. CD38: CD38 (CD38 molecule)
17. CD47: CD47 (CD47 molecule)
18. CD52: CD52 (CD52 molecule)
19. CD55 molecule (Cromer blood group): CD55 (CD55 molecule (Cromer blood group))
20. neural cell adhesion molecule 1 (CD56): NCAM1 (neural cell adhesion molecule 1)
21. selectin P (CD62): SELP (selectin P)
22. selectin E (CD62E): SELE (selectin E)
23. CD66e (CEACAM5): CEACAM5 (CEA cell adhesion molecule 5)
24. transferrin receptor (CD71): TFRC (transferrin receptor)
25. CD74: CD74 (CD74 molecule)
26. CD79B: CD79B (CD79b molecule)
27. CD80: CD80 (CD80 molecule)
28. leukocyte immunoglobulin like receptor A4: LILRA4 (leukocyte immunoglobulin like receptor A4)
29. leukocyte immunoglobulin like receptor B1: LILRB1 (leukocyte immunoglobulin like receptor B1)
30. leukocyte immunoglobulin like receptor B4: LILRB4 (leukocyte immunoglobulin like receptor B4)
31. CD86: CD86 (CD86 molecule)
32. Fc alpha receptor: FCAR (Fc alpha receptor)
33. semaphorin 4D (CD100): SEMA4D (semaphorin 4D)
34. endoglin (CD105): ENG (endoglin)
35. basigin (Ok blood group): BSG (basigin (Ok blood group))
36. cytotoxic T-lymphocyte-associated protein 4 (CD152): CTLA4 (cytotoxic T-lymphocyte associated protein 4)
37. KIR3DL2 (CD158K): KIR3DL2 (killer cell immunoglobulin like receptor, three Ig domains and long cytoplasmic tail 2)
38. killer cell lectin like receptor C1 (CD159a): KLRC1 (killer cell lectin like receptor C1)
39. killer cell lectin like receptor C2 (CD159c): KLRC2 (killer cell lectin like receptor C2)
40. killer cell lectin like receptor B1 (CD161): KLRB1 (killer cell lectin like receptor B1)
41. SIRPA (CD172a): SIRPA (signal regulatory protein alpha)
42. LAG3 (CD223): LAG3 (lymphocyte activating 3)
43. CD226 molecule: CD226 (CD226 molecule)
44. T-cell surface glycoprotein CD3 zeta chain (CD247): CD247 (CD247 molecule)
45. B7-H3 (CD276): CD276 (CD276 molecule)
46. ICOS (CD278): ICOS (inducible T cell costimulator)
47. programmed cell death 1 (CD279): PDCD1 (programmed cell death 1)
48. CD300a: CD300A (CD300a molecule)
49. leukocyte associated immunoglobulin like receptor 1 (CD305): LAIR1 (leukocyte associated immunoglobulin like receptor 1)
50. CS1 (CD319): SLAMF7 (SLAM family member 7)
51. Natural cytotoxicity triggering receptor 3 (CD337): NCR3 (natural cytotoxicity triggering receptor 3)
52. TIM3 (CD366): HAVCR2 (hepatitis A virus cellular receptor 2)

Target family: CD molecules